fructan degradation locus of Coprococcus eutactus JCM 31265 (PUL0635)

Experimentally studied polysaccharide utilization locus (dbCAN-PUL).
Substrate: fructan
Direction: degradation
Organism: Coprococcus eutactus JCM 31265
Genome: NZ_BLYL01000002.1, 70950-76292
Loci: JMF79_RS02630-JMF79_RS02655 (COEU31_05220-COEU31_05270)
Evidence: recombinant protein expression
PMID: 33439065
CAZyme families: GH32
Paper: Characterization of fructooligosaccharide metabolism and fructooligosaccharide-degrading enzymes in human commensal butyrate producers. 33439065, Gut Microbes. 2021 Jan-Dec;13(1):1-20. doi: 10.1080/19490976.2020.1869503.

Butyrate produced by gut microbiota has multiple beneficial effects on host health, and oligosaccharides derived from host diets and glycans originating from host mucus are major sources of its production. A significant reduction of butyrate-producing bacteria has been reported in patients with inflammatory bowel diseases and colorectal cancers. Although gut butyrate levels are important for host health, oligosaccharide metabolic properties in butyrate producers are poorly characterized. We studied the metabolic properties of fructooligosaccharides (FOSs) and other prebiotic oligosaccharides (i.e. raffinose and xylooligosaccharides; XOSs) in gut butyrate producers. 1-Kestose (kestose) and nystose, FOSs with degrees of polymerization of 3 and 4, respectively, were also included. Fourteen species of butyrate producers were divided into four groups based on their oligosaccharide metabolic properties, which are group A (two species) metabolizing all oligosaccharides tested, group F (four species) metabolizing FOSs but not raffinose and XOSs, group XR (four species) metabolizing XOSs and/or raffinose but not FOSs, and group N (four species) metabolizing none of the oligosaccharides tested. Species assigned to groups A and XR are rich glycoside hydrolase (GH) holders, whereas those in groups F and N are the opposite. In total, 17 enzymes assigned to GH32 were observed in nine of the 14 butyrate producers tested, and species that metabolized FOSs had at least one active GH32 enzyme. The GH32 enzymes were divided into four clusters by phylogenetic analysis. Heterologous gene expression analysis revealed that the GH32 enzymes in each cluster had similar FOS degradation properties within clusters, which may be linked to the conservation/substitution of amino acids to bind with substrates in GH32 enzymes. This study provides important knowledge to understand the impact of FOS supplementation on the activation of gut butyrate producers. Abbreviations: SCFA, short chain fatty acid; FOS, fructooligosaccharide; XOS, xylooligosaccharide; CAZy, Carbohydrate Active Enzymes; CBM, carbohydrate-binding module; PUL, polysaccharide utilization locus; S6PH sucrose-6-phosphate hydrolase.

Genes in order:

JMF79_RS02630, 1-210 (-): transcription factor, HTH_3,DBD-SUPERFAMILY + 0043143
JMF79_RS02635, 261-1073 (-): hypothetical protein
JMF79_RS02640, 1335-2864 (-): CAZyme, GH32
JMF79_RS02645, 3191-4384 (-): site-specific integrase
JMF79_RS02650, 4464-4667 (-): excisionase
JMF79_RS02655, 5086-5343 (-): helix-turn-helix domain-containing protein
JMF79_RS02660, 5324-5343 (-): transcription factor, GerE,DBD-SUPERFAMILY + 0039939